Reaction: Digalactosyl-diacylglycerol(20:5(5Z,8Z,11Z,14Z,17Z)/16:1(9Z)) + UDP = 1,2-Diacyl-3-O-galactosyl-sn-glycerol(20:5(5Z,8Z,11Z,14Z,17Z)/16:1(9Z)) + UDP-alpha-D-galactose
Not balanced or not checked.

The same reaction in each source database:
- BiGG: H+ + UDP C9H11N2O12P2 + Digalactosyl-diacylglycerol(20:5(5Z,8Z,11Z,14Z,17Z)/16:1(9Z)) = UDPgalactose + 1,2-Diacyl-3-O-galactosyl-sn-glycerol(20:5(5Z,8Z,11Z,14Z,17Z)/16:1(9Z))

Names: UDP-galactose-dependent DGDG synthase(20:5(5Z,8Z,11Z,14Z,17Z)/16:1(9Z))

Source identifiers: BiGG DGDGS_EPA_HDE_c, BiGG DGDGS_EPA_HDE_h
MetaNetX MNXR155764
